Kinetic measurements of one enzymatic reaction
Homo sapiens: N-acetylglucosamine-6-sulfatase (EC 3.1.6.14).
  forward direction; rate law Michaelis-Menten; pH 7, 37 °C; Km(N-Acetylglucosamine 6-sulfate) 0.013 M, Vmax 3e-05 M s^-1 g^-1, concentration(N-Acetylglucosamine 6-sulfate) 5e-05 to 0.0078 M
Also curated for: Homo sapiens EC 3.1.6.14 N-acetylglucosamine-6-sulfatase (PMID 15595925).

Reaction: H2O + N-Acetylglucosamine 6-sulfate <-> Sulfate + N-Acetylglucosamine (SABIO-RK)
MetaNetX Reaction: MNXR129377